A human disease entry

[Genes]
- (VSCM1) ACTG2 (actin gamma 2, smooth muscle)
- (VSCM2) MYH11 (myosin heavy chain 11)

[Pathways]
- Cytoskeleton in muscle cells (hsa04820)
- Vascular smooth muscle contraction (hsa04270)
- Regulation of actin cytoskeleton (hsa04810)

[Networks]
- Cytoskeleton in muscle cells (nt06539)

The disease described above: Visceral myopathy
KEGG disease H02553
Category: Congenital malformation

Visceral myopathy (VSCM) is a rare inherited form of myopathic pseudo-obstruction. It is characterized by impaired functions of enteric smooth muscle cells, resulting in abnormal intestinal motility, severe abdominal pain, malnutrition, and even death. VSCM is most commonly caused by mutations in contractile apparatus cytoskeletal proteins.

[Classification]
- Human diseases in ICD-11 classification > 13 Diseases of the digestive system > Diseases of small intestine > DA90  Nonstructural developmental anomalies of small intestine
- Pathway-based classification of diseases > Cellular process > nt06539  Cytoskeleton in muscle cells

[Cross-references]
- ICD-11: DA90.2
- MeSH: D007418
- OMIM: 155310 619350

[References]
- Lehtonen HJ et al. Segregation of a missense variant in enteric smooth muscle actin gamma-2 with autosomal dominant familial visceral myopathy. Gastroenterology 143:1482-1491.e3 (2012) PMID:22960657 [VSCM1]
- Dong W et al. Identification of a dominant MYH11 causal variant in chronic intestinal pseudo-obstruction: Results of whole-exome sequencing. Clin Genet 96:473-477 (2019) PMID:31389005 [VSCM2]
- Hashmi SK et al. Visceral myopathy: clinical syndromes, genetics, pathophysiology, and fall of the cytoskeleton. Am J Physiol Gastrointest Liver Physiol 320:G919-G935 (2021) doi:10.1152/ajpgi.00066.2021
